NMB: innate immunity interactions
Curated in InnateDB. Organism: Homo sapiens.

- BIRC2 interacts with NMB (physical association). two hybrid, PMID 25416956